One subsystem of Genome-scale metabolic model of Staphylococcus epidermidis ATCC 12228 (BioModels MODEL2012220002), a genome-scale metabolic model of Staphylococcus epidermidis ATCC 12228: 27 reactions and 35 genes.

reaction | equation | compartment | EC | gene rule | PMID
Aspartate kinase | L-Aspartate + ATP => 4-Phospho-L-aspartate + ADP | cytosol | 2.7.2.4 | NP_764563.1 or NP_764628.1 | -
Aspartate-semialdehyde dehydrogenase | L-Aspartate 4-semialdehyde + NADP+ + Phosphate <=> 4-Phospho-L-aspartate + H+ + NADPH | cytosol | 1.2.1.11 | NP_764629.1 | -
Choline dehydrogenase | Choline + NAD+ => Betaine aldehyde + H+ + NADH | cytosol | 1.1.1.-, 1.1.1.1 | NP_765720.1 | -
Betaine-aldehyde dehydrogenase | Betaine aldehyde + H2O + NAD+ => Glycine betaine + 2 H+ + NADH | cytosol | 1.2.1.8 | NP_765721.1 | -
Betaine-aldehyde dehydrogenase | Betaine aldehyde + H2O + NADP+ => Glycine betaine + 2 H+ + NADPH | cytosol | 1.2.1.8 | NP_765721.1 | -
Glycolaldehyde dehydrogenase | Glycolaldehyde + H2O + NAD+ => Glycolate + 2 H+ + NADH | cytosol | 1.2.1.21 | NP_765622.1 or NP_765721.1 | -
Glycine hydroxymethyltransferase, reversible | L-Serine + 5,6,7,8-Tetrahydrofolate <=> Glycine + H2O + 5,10-Methylenetetrahydrofolate | cytosol | 2.1.2.1 | NP_765265.1 | -
Glycine-cleavage complex | Glycine + H+ + Lipoylprotein S2X => CO2 + S Aminomethyldihydrolipoylprotein CH6NS2X | cytosol | 1.4.4.2 | NP_764775.1 and NP_764776.1 | -
Glycine cleavage complex | 5,6,7,8-Tetrahydrofolate + S Aminomethyldihydrolipoylprotein CH6NS2X => 5,10-Methylenetetrahydrofolate + Ammonium + Dihydrolipolprotein H2S2X | cytosol | 2.1.2.10 | NP_764151.1 and NP_764777.1 | -
Glycine-cleavage complex | NAD+ + Dihydrolipolprotein H2S2X => H+ + NADH + Lipoylprotein S2X | cytosol | 1.8.1.4 | NP_764349.1 or NP_764754.1 | -
Glycine Cleavage System | Glycine + NAD+ + 5,6,7,8-Tetrahydrofolate => CO2 + 5,10-Methylenetetrahydrofolate + NADH + Ammonium | cytosol | 1.8.1.4, 2.1.2.10, 1.4.4.2 | NP_764777.1 | -
Glycerate kinase | ATP + (R)-Glycerate => 3-Phospho-D-glycerate + ADP + H+ | cytosol | 2.7.1.31 | NP_764079.1 or NP_765554.1 | -
Phosphoglycerate dehydrogenase | 3-Phospho-D-glycerate + NAD+ => 3-Phosphohydroxypyruvate + H+ + NADH | cytosol | 1.1.1.95 | NP_764956.1 or NP_765101.1 | -
Phosphoglycerate mutase | D-Glycerate 2-phosphate <=> 3-Phospho-D-glycerate | cytosol | 5.4.2.1, 5.4.2.11, 5.4.2.12 | NP_764115.1 or NP_764142.1 or NP_765550.1 or NP_765701.1 or NP_765919.1 | -
Homoserine dehydrogenase (NADPH) | L-Homoserine + NADP+ <=> L-Aspartate 4-semialdehyde + H+ + NADPH | cytosol | 1.1.1.3 | NP_764564.1 | -
Homoserine kinase | ATP + L-Homoserine => ADP + H+ + O-Phospho-L-homoserine | cytosol | 2.7.1.39 | NP_764566.1 | -
Threonine synthase | H2O + O-Phospho-L-homoserine => Phosphate + L-Threonine | cytosol | 4.2.3.1 | NP_764565.1 | -
THRAi | L-Threonine => Acetaldehyde + Glycine | cytosol | 4.1.2.5 | NP_764550.1 | -
Pyruvate dehydrogenase (dihydrolipoamide dehydrogenase) reversible | NAD+ + Dihydrolipoamide => H+ + NADH + Lipoamide | cytosol | 1.8.1.-, 1.8.1.4 | NP_764349.1 or NP_764754.1 | -
L-serine deaminase | L-Serine => Ammonium + Pyruvate | cytosol | 4.3.1.15, 4.3.1.17, 4.3.1.19 | NP_765635.1 and NP_765636.1 | -
Pyruvate dehydrogenase | CoA + NAD+ + Pyruvate => Acetyl-CoA + CO2 + NADH | cytosol | 1.2.1.-, 1.2.1.51, 1.2.4.1, 1.8.1.4, 2.3.1.12 | (NP_763632.1 and NP_764346.1) or (NP_764347.1 and NP_764348.1 and NP_764349.1) | -
O succinylhomoserine lyase  elimination   reversible | H2O + O-Succinyl-L-homoserine => 2-Oxobutanoate + H+ + Ammonium + Succinate | cytosol | 2.5.1.48, 4.2.99.9, 4.3.1.- | NP_765878.1 | -
Tryptophan synthase (indoleglycerol phosphate) | C'-(3-Indolyl)-glycerol 3-phosphate + L-Serine => Glyceraldehyde 3-phosphate + H2O + L-Tryptophan | cytosol | 4.2.1.20 | NP_764608.1 and NP_764609.1 | -
Glycerate kinase | ATP + (R)-Glycerate => D-Glycerate 2-phosphate + ADP + H+ | cytosol | 2.7.1.165, 2.7.1.31 | NP_764079.1 | -
Tryptophan synthase (indoleglycerol phosphate) | C'-(3-Indolyl)-glycerol 3-phosphate => Glyceraldehyde 3-phosphate + Indole | cytosol | 4.1.2.8, 4.2.1.20 | NP_764609.1 | -
Tryptophan synthase (indole) | Indole + L-Serine => H2O + L-Tryptophan | cytosol | 4.2.1.122, 4.2.1.20 | NP_764609.1 | -
Aminomethyltransferase | 5-Formyltetrahydrofolate + H+ => H2O + 5,10-Methenyltetrahydrofolate | cytosol | 2.1.2.10 | NP_764777.1 | -

Subsystem: sep00260